Reaction: Reduced acceptor + 5-methylbarbituric acid = thymine + Acceptor + H2O
Not balanced or not checked.

The same reaction in each source database:
- KEGG: Thymine + Acceptor + H2O <=> 5-Methylbarbiturate + Reduced acceptor

Names: thymine:acceptor oxidoreductase; uracil/thymine dehydrogenase
EC numbers: 1.17.99.4 (uracil/thymine dehydrogenase)
Source identifiers: KEGG R01413
MetaNetX MNXR106978
